One subsystem of iYali, a genome-scale metabolic model of Yarrowia lipolytica: 1 reaction and 2 genes.

reaction | equation | compartment | EC | gene rule | PMID
hydrogen peroxide reductase (thioredoxin) | hydrogen peroxide + TRX1 => 2 H2O + TRX1 disulphide | peroxisome | 1.11.1.15 | YALI0E31647g and YALI0E25091g | 14640681

Genes: YALI0E31647g, YALI0E25091g

Subsystem: Sulfur relay system